Coenzyme A biosynthesis in Haemophilus ducreyi (strain 35000HP / ATCC 700724)

Class: Cofactor biosynthesis

Sub-pathway: CoA from (R)-pantothenate
Step 1 of 5: Pantothenate kinase, gene coaA (HD_0056), UniProt Q7VPK9, EC 2.7.1.33
  (R)-pantothenate + ATP = (R)-4'-phosphopantothenate + ADP + H(+) [RHEA:16373]
  Location: Cytoplasm
  Evidence for the pathway: by sequence model
Step 4 of 5: Phosphopantetheine adenylyltransferase, gene coaD (HD_0453), UniProt Q7VNN7, EC 2.7.7.3
  (R)-4'-phosphopantetheine + ATP + H(+) = 3'-dephospho-CoA + diphosphate [RHEA:19801]
  Cofactors: Mg(2+)
  Location: Cytoplasm
  Evidence for the pathway: by sequence model
Step 5 of 5: Dephospho-CoA kinase, gene coaE (HD_1127), UniProt Q7VM70, EC 2.7.1.24
  3'-dephospho-CoA + ATP = ADP + CoA + H(+) [RHEA:18245]
  Location: Cytoplasm
  Function: Catalyzes the phosphorylation of the 3'-hydroxyl group of dephosphocoenzyme A to form coenzyme A.
  Evidence for the pathway: by sequence model
